ascorbate recycling (cytosolic)

Organism: Homo sapiens
Source: HumanCyc (gene list; steps from MetaCyc)

Identifier: PWY-6370
Synonyms: vitamin C recycling (cytosolic)
Pathway class: Cofactor, Carrier, and Vitamin Degradation
Expected taxonomic range: Vertebrata
Key reactions: dehydroascorbate reductase; NADH-monodehydroascorbate reductase

Reaction steps:
1. 2 monodehydroascorbate radical => L-ascorbate + dehydroascorbate + 2 H+ (RXN-3523; spontaneous)
   follows step 6
2. dehydroascorbate + 2 glutathione => L-ascorbate + glutathione disulfide (EC 1.8.5.1; 1.8.5.1-RXN)
   enzyme: dehydroascorbate reductase, encoded by GSTO1, GLRX
3. dehydroascorbate + NADPH <=> L-ascorbate + NADP+ (RXN-10980)
   follows step 1
4. H+ + 2 monodehydroascorbate radical + NADPH => 2 L-ascorbate + NADP+ + 2 H+ (EC 1.6.5; RXN-3522)
   follows step 6
5. 2 monodehydroascorbate radical + NADH => H+ + 2 L-ascorbate + NAD+ (EC 1.6.5.4; 1.6.5.4-RXN)
   follows step 6
6. an oxidized electron carrier + 2 L-ascorbate + 2 H+ => a reduced two electron carrier + 2 monodehydroascorbate radical (RXN-10981; spontaneous)
   follows step 2, 3, 4, 1

Genes (2): GSTO1, GLRX
